MNXR176924: RXN-6703.c

Reaction: hydrogen sulfide (MNXM1366460) + glutathione amide (MNXM2376) = glutathione amide perthiol (MNXM18161)
Not balanced or not checked.

The same reaction in each source database:
- ModelSEED rxn24196 (RXN-6703.c): H2S + Glutathione amide = H+ + GASSH
